TMEM106 (TMEM106)
Organism: Homo sapiens
Source: TCDB, family

Members (3):
1. TMEM106A, TMEM106B, TMEM106C